MNXR202198: reaction in the MetaNetX namespace

Reaction: diphosphate + (3R)-3-isocyanylbutanoyl-AMP = (3R)-3-isocyanylbutanoate + H(+) + ATP
Mass and charge balanced.
Compounds:
- diphosphate (MNXM11; chebi:33019), HO7P2, charge -3, SMILES [H]OP(=O)([O-])OP(=O)([O-])[O-]
- (3R)-3-isocyanylbutanoyl-AMP (MNXM1378606; chebi:194101), C15H18N6O8P, charge -1, SMILES [C-]#[N+][C@H](C)CC(=O)OP(=O)([O-])OC[C@H]1O[C@@H](N2C=NC3=C2N=CN=C3N)[C@H](O)[C@@H]1O
- (3R)-3-isocyanylbutanoate (MNXM1378079; chebi:193085), C5H6NO2, charge -1, SMILES [C-]#[N+][C@H](C)CC(=O)[O-]
- H(+) (MNXM1; mnx:PROTON), H, charge 1, SMILES [H+]
- ATP (MNXM3; chebi:30616), C10H12N5O13P3, charge -4, SMILES NC1=NC=NC2=C1N=CN2[C@@H]1O[C@H](COP(=O)([O-])OP(=O)([O-])OP(=O)([O-])[O-])[C@@H](O)[C@H]1O

The same reaction in each source database:
- MetaCyc RXN-22669: (3R)-3-isocyanylbutanoate + ATP + H+ => ((R)-3-isocyanylbutanoyl)adenylate + diphosphate
- Rhea 74979: (3R)-3-isocyanylbutanoate + ATP + H(+) = (3R)-3-isocyanylbutanoyl-AMP + diphosphate
